alpha,beta-methyleneadenosine 5'-triphosphate
Mus musculus, Comparative Toxicogenomics Database, MeSH C002630

Alpha,beta-methyleneadenosine 5'-triphosphate results in increased activity of protein:
- P2rx1 (PMID 19560503)

Interactions in context:
- [P2RX2 protein co-treated with P2RX3 protein] affects the susceptibility to alpha,beta-methyleneadenosine 5'-triphosphate (PMID 15081800)
